Reactions recorded in HMDB (Homo sapiens)

Xanthochymuside = 6-(4-{3-[2-(3,4-dihydroxyphenyl)-5-hydroxy-4-oxo-7-{[3,4,5-trihydroxy-6-(hydroxymethyl)oxan-2-yl]oxy}-3,4-dihydro-2H-1-benzopyran-8-yl]-5,7-dihydroxy-4-oxo-3,4-dihydro-2H-1-benzopyran-2-yl}phenoxy)-3,4,5-trihydroxyoxane-2-carboxylic acid
Xanthochymuside = 6-({3-[2-(3,4-dihydroxyphenyl)-5-hydroxy-4-oxo-7-{[3,4,5-trihydroxy-6-(hydroxymethyl)oxan-2-yl]oxy}-3,4-dihydro-2H-1-benzopyran-8-yl]-7-hydroxy-2-(4-hydroxyphenyl)-4-oxo-3,4-dihydro-2H-1-benzopyran-5-yl}oxy)-3,4,5-trihydroxyoxane-2-carboxylic acid
Xanthochymuside = 6-({3-[2-(3,4-dihydroxyphenyl)-5-hydroxy-4-oxo-7-{[3,4,5-trihydroxy-6-(hydroxymethyl)oxan-2-yl]oxy}-3,4-dihydro-2H-1-benzopyran-8-yl]-5-hydroxy-2-(4-hydroxyphenyl)-4-oxo-3,4-dihydro-2H-1-benzopyran-7-yl}oxy)-3,4,5-trihydroxyoxane-2-carboxylic acid
Xanthochymuside = (5-{8-[5,7-dihydroxy-2-(4-hydroxyphenyl)-4-oxo-3,4-dihydro-2H-1-benzopyran-3-yl]-5-hydroxy-4-oxo-7-{[3,4,5-trihydroxy-6-(hydroxymethyl)oxan-2-yl]oxy}-3,4-dihydro-2H-1-benzopyran-2-yl}-2-hydroxyphenyl)oxidanesulfonic acid
3-[5,7-dihydroxy-2-(3-hydroxyphenyl)-4-oxo-3,4-dihydro-2H-1-benzopyran-8-yl]-5,7-dihydroxy-2-(4-hydroxyphenyl)-3,4-dihydro-2H-1-benzopyran-4-one = 6-({8-[5,7-dihydroxy-2-(4-hydroxyphenyl)-4-oxo-3,4-dihydro-2H-1-benzopyran-3-yl]-7-hydroxy-2-(3-hydroxyphenyl)-4-oxo-3,4-dihydro-2H-1-benzopyran-5-yl}oxy)-3,4,5-trihydroxyoxane-2-carboxylic acid
3-[5,7-dihydroxy-2-(3-hydroxyphenyl)-4-oxo-3,4-dihydro-2H-1-benzopyran-8-yl]-5,7-dihydroxy-2-(4-hydroxyphenyl)-3,4-dihydro-2H-1-benzopyran-4-one = 6-(3-{8-[5,7-dihydroxy-2-(4-hydroxyphenyl)-4-oxo-3,4-dihydro-2H-1-benzopyran-3-yl]-5,7-dihydroxy-4-oxo-3,4-dihydro-2H-1-benzopyran-2-yl}phenoxy)-3,4,5-trihydroxyoxane-2-carboxylic acid
3-[5,7-dihydroxy-2-(3-hydroxyphenyl)-4-oxo-3,4-dihydro-2H-1-benzopyran-8-yl]-5,7-dihydroxy-2-(4-hydroxyphenyl)-3,4-dihydro-2H-1-benzopyran-4-one = 6-(4-{3-[5,7-dihydroxy-2-(3-hydroxyphenyl)-4-oxo-3,4-dihydro-2H-1-benzopyran-8-yl]-5,7-dihydroxy-4-oxo-3,4-dihydro-2H-1-benzopyran-2-yl}phenoxy)-3,4,5-trihydroxyoxane-2-carboxylic acid
3-[5,7-dihydroxy-2-(3-hydroxyphenyl)-4-oxo-3,4-dihydro-2H-1-benzopyran-8-yl]-5,7-dihydroxy-2-(4-hydroxyphenyl)-3,4-dihydro-2H-1-benzopyran-4-one = 6-({3-[5,7-dihydroxy-2-(3-hydroxyphenyl)-4-oxo-3,4-dihydro-2H-1-benzopyran-8-yl]-7-hydroxy-2-(4-hydroxyphenyl)-4-oxo-3,4-dihydro-2H-1-benzopyran-5-yl}oxy)-3,4,5-trihydroxyoxane-2-carboxylic acid
3-[5,7-dihydroxy-2-(3-hydroxyphenyl)-4-oxo-3,4-dihydro-2H-1-benzopyran-8-yl]-5,7-dihydroxy-2-(4-hydroxyphenyl)-3,4-dihydro-2H-1-benzopyran-4-one = 6-({3-[5,7-dihydroxy-2-(3-hydroxyphenyl)-4-oxo-3,4-dihydro-2H-1-benzopyran-8-yl]-5-hydroxy-2-(4-hydroxyphenyl)-4-oxo-3,4-dihydro-2H-1-benzopyran-7-yl}oxy)-3,4,5-trihydroxyoxane-2-carboxylic acid
3-[5,7-dihydroxy-2-(3-hydroxyphenyl)-4-oxo-3,4-dihydro-2H-1-benzopyran-8-yl]-5,7-dihydroxy-2-(4-hydroxyphenyl)-3,4-dihydro-2H-1-benzopyran-4-one = 6-({8-[5,7-dihydroxy-2-(4-hydroxyphenyl)-4-oxo-3,4-dihydro-2H-1-benzopyran-3-yl]-5-hydroxy-2-(3-hydroxyphenyl)-4-oxo-3,4-dihydro-2H-1-benzopyran-7-yl}oxy)-3,4,5-trihydroxyoxane-2-carboxylic acid
3-[5,7-dihydroxy-2-(3-hydroxyphenyl)-4-oxo-3,4-dihydro-2H-1-benzopyran-8-yl]-5,7-dihydroxy-2-(4-hydroxyphenyl)-3,4-dihydro-2H-1-benzopyran-4-one = (3-{8-[5,7-dihydroxy-2-(4-hydroxyphenyl)-4-oxo-3,4-dihydro-2H-1-benzopyran-3-yl]-5,7-dihydroxy-4-oxo-3,4-dihydro-2H-1-benzopyran-2-yl}phenyl)oxidanesulfonic acid
3-[2-(3,4-dihydroxyphenyl)-5,7-dihydroxy-4-oxo-3,4-dihydro-2H-1-benzopyran-8-yl]-5,7-dihydroxy-2-phenyl-3,4-dihydro-2H-1-benzopyran-4-one = 6-{[8-(5,7-dihydroxy-4-oxo-2-phenyl-3,4-dihydro-2H-1-benzopyran-3-yl)-2-(3,4-dihydroxyphenyl)-7-hydroxy-4-oxo-3,4-dihydro-2H-1-benzopyran-5-yl]oxy}-3,4,5-trihydroxyoxane-2-carboxylic acid
3-[2-(3,4-dihydroxyphenyl)-5,7-dihydroxy-4-oxo-3,4-dihydro-2H-1-benzopyran-8-yl]-5,7-dihydroxy-2-phenyl-3,4-dihydro-2H-1-benzopyran-4-one = 6-{4-[8-(5,7-dihydroxy-4-oxo-2-phenyl-3,4-dihydro-2H-1-benzopyran-3-yl)-5,7-dihydroxy-4-oxo-3,4-dihydro-2H-1-benzopyran-2-yl]-2-hydroxyphenoxy}-3,4,5-trihydroxyoxane-2-carboxylic acid
3-[2-(3,4-dihydroxyphenyl)-5,7-dihydroxy-4-oxo-3,4-dihydro-2H-1-benzopyran-8-yl]-5,7-dihydroxy-2-phenyl-3,4-dihydro-2H-1-benzopyran-4-one = 6-{5-[8-(5,7-dihydroxy-4-oxo-2-phenyl-3,4-dihydro-2H-1-benzopyran-3-yl)-5,7-dihydroxy-4-oxo-3,4-dihydro-2H-1-benzopyran-2-yl]-2-hydroxyphenoxy}-3,4,5-trihydroxyoxane-2-carboxylic acid
3-[2-(3,4-dihydroxyphenyl)-5,7-dihydroxy-4-oxo-3,4-dihydro-2H-1-benzopyran-8-yl]-5,7-dihydroxy-2-phenyl-3,4-dihydro-2H-1-benzopyran-4-one = 6-({3-[2-(3,4-dihydroxyphenyl)-5,7-dihydroxy-4-oxo-3,4-dihydro-2H-1-benzopyran-8-yl]-7-hydroxy-4-oxo-2-phenyl-3,4-dihydro-2H-1-benzopyran-5-yl}oxy)-3,4,5-trihydroxyoxane-2-carboxylic acid
3-[2-(3,4-dihydroxyphenyl)-5,7-dihydroxy-4-oxo-3,4-dihydro-2H-1-benzopyran-8-yl]-5,7-dihydroxy-2-phenyl-3,4-dihydro-2H-1-benzopyran-4-one = 6-({3-[2-(3,4-dihydroxyphenyl)-5,7-dihydroxy-4-oxo-3,4-dihydro-2H-1-benzopyran-8-yl]-5-hydroxy-4-oxo-2-phenyl-3,4-dihydro-2H-1-benzopyran-7-yl}oxy)-3,4,5-trihydroxyoxane-2-carboxylic acid
3-[2-(3,4-dihydroxyphenyl)-5,7-dihydroxy-4-oxo-3,4-dihydro-2H-1-benzopyran-8-yl]-5,7-dihydroxy-2-phenyl-3,4-dihydro-2H-1-benzopyran-4-one = 6-{[8-(5,7-dihydroxy-4-oxo-2-phenyl-3,4-dihydro-2H-1-benzopyran-3-yl)-2-(3,4-dihydroxyphenyl)-5-hydroxy-4-oxo-3,4-dihydro-2H-1-benzopyran-7-yl]oxy}-3,4,5-trihydroxyoxane-2-carboxylic acid
3-[2-(3,4-dihydroxyphenyl)-5,7-dihydroxy-4-oxo-3,4-dihydro-2H-1-benzopyran-8-yl]-5,7-dihydroxy-2-phenyl-3,4-dihydro-2H-1-benzopyran-4-one = {5-[8-(5,7-dihydroxy-4-oxo-2-phenyl-3,4-dihydro-2H-1-benzopyran-3-yl)-5,7-dihydroxy-4-oxo-3,4-dihydro-2H-1-benzopyran-2-yl]-2-hydroxyphenyl}oxidanesulfonic acid
3-[2-(3,4-dihydroxyphenyl)-5,7-dihydroxy-4-oxo-3,4-dihydro-2H-1-benzopyran-8-yl]-5,7-dihydroxy-2-phenyl-3,4-dihydro-2H-1-benzopyran-4-one = 3-[5,7-dihydroxy-2-(4-hydroxy-3-methoxyphenyl)-4-oxo-3,4-dihydro-2H-1-benzopyran-8-yl]-5,7-dihydroxy-2-phenyl-3,4-dihydro-2H-1-benzopyran-4-one
3-[5,7-dihydroxy-2-(3-hydroxyphenyl)-4-oxo-3,4-dihydro-2H-1-benzopyran-8-yl]-5,7-dihydroxy-2-phenyl-3,4-dihydro-2H-1-benzopyran-4-one = 6-{[8-(5,7-dihydroxy-4-oxo-2-phenyl-3,4-dihydro-2H-1-benzopyran-3-yl)-7-hydroxy-2-(3-hydroxyphenyl)-4-oxo-3,4-dihydro-2H-1-benzopyran-5-yl]oxy}-3,4,5-trihydroxyoxane-2-carboxylic acid
3-[5,7-dihydroxy-2-(3-hydroxyphenyl)-4-oxo-3,4-dihydro-2H-1-benzopyran-8-yl]-5,7-dihydroxy-2-phenyl-3,4-dihydro-2H-1-benzopyran-4-one = 6-{3-[8-(5,7-dihydroxy-4-oxo-2-phenyl-3,4-dihydro-2H-1-benzopyran-3-yl)-5,7-dihydroxy-4-oxo-3,4-dihydro-2H-1-benzopyran-2-yl]phenoxy}-3,4,5-trihydroxyoxane-2-carboxylic acid
3-[5,7-dihydroxy-2-(3-hydroxyphenyl)-4-oxo-3,4-dihydro-2H-1-benzopyran-8-yl]-5,7-dihydroxy-2-phenyl-3,4-dihydro-2H-1-benzopyran-4-one = 6-({3-[5,7-dihydroxy-2-(3-hydroxyphenyl)-4-oxo-3,4-dihydro-2H-1-benzopyran-8-yl]-7-hydroxy-4-oxo-2-phenyl-3,4-dihydro-2H-1-benzopyran-5-yl}oxy)-3,4,5-trihydroxyoxane-2-carboxylic acid
3-[5,7-dihydroxy-2-(3-hydroxyphenyl)-4-oxo-3,4-dihydro-2H-1-benzopyran-8-yl]-5,7-dihydroxy-2-phenyl-3,4-dihydro-2H-1-benzopyran-4-one = 6-({3-[5,7-dihydroxy-2-(3-hydroxyphenyl)-4-oxo-3,4-dihydro-2H-1-benzopyran-8-yl]-5-hydroxy-4-oxo-2-phenyl-3,4-dihydro-2H-1-benzopyran-7-yl}oxy)-3,4,5-trihydroxyoxane-2-carboxylic acid
3-[5,7-dihydroxy-2-(3-hydroxyphenyl)-4-oxo-3,4-dihydro-2H-1-benzopyran-8-yl]-5,7-dihydroxy-2-phenyl-3,4-dihydro-2H-1-benzopyran-4-one = 6-{[8-(5,7-dihydroxy-4-oxo-2-phenyl-3,4-dihydro-2H-1-benzopyran-3-yl)-5-hydroxy-2-(3-hydroxyphenyl)-4-oxo-3,4-dihydro-2H-1-benzopyran-7-yl]oxy}-3,4,5-trihydroxyoxane-2-carboxylic acid
3-[5,7-dihydroxy-2-(3-hydroxyphenyl)-4-oxo-3,4-dihydro-2H-1-benzopyran-8-yl]-5,7-dihydroxy-2-phenyl-3,4-dihydro-2H-1-benzopyran-4-one = {3-[8-(5,7-dihydroxy-4-oxo-2-phenyl-3,4-dihydro-2H-1-benzopyran-3-yl)-5,7-dihydroxy-4-oxo-3,4-dihydro-2H-1-benzopyran-2-yl]phenyl}oxidanesulfonic acid
2-(3,4-dihydroxyphenyl)-5,6,7-trihydroxy-8-[3,4,5-trihydroxy-6-(hydroxymethyl)oxan-2-yl]-4H-chromen-4-one = 6-{[2-(3,4-dihydroxyphenyl)-5,7-dihydroxy-4-oxo-8-[3,4,5-trihydroxy-6-(hydroxymethyl)oxan-2-yl]-4H-chromen-6-yl]oxy}-3,4,5-trihydroxyoxane-2-carboxylic acid
2-(3,4-dihydroxyphenyl)-5,6,7-trihydroxy-8-[3,4,5-trihydroxy-6-(hydroxymethyl)oxan-2-yl]-4H-chromen-4-one = 3,4,5-trihydroxy-6-(2-hydroxy-4-{5,6,7-trihydroxy-4-oxo-8-[3,4,5-trihydroxy-6-(hydroxymethyl)oxan-2-yl]-4H-chromen-2-yl}phenoxy)oxane-2-carboxylic acid
2-(3,4-dihydroxyphenyl)-5,6,7-trihydroxy-8-[3,4,5-trihydroxy-6-(hydroxymethyl)oxan-2-yl]-4H-chromen-4-one = 3,4,5-trihydroxy-6-(2-hydroxy-5-{5,6,7-trihydroxy-4-oxo-8-[3,4,5-trihydroxy-6-(hydroxymethyl)oxan-2-yl]-4H-chromen-2-yl}phenoxy)oxane-2-carboxylic acid
2-(3,4-dihydroxyphenyl)-5,6,7-trihydroxy-8-[3,4,5-trihydroxy-6-(hydroxymethyl)oxan-2-yl]-4H-chromen-4-one = 6-{[2-(3,4-dihydroxyphenyl)-6,7-dihydroxy-4-oxo-8-[3,4,5-trihydroxy-6-(hydroxymethyl)oxan-2-yl]-4H-chromen-5-yl]oxy}-3,4,5-trihydroxyoxane-2-carboxylic acid
2-(3,4-dihydroxyphenyl)-5,6,7-trihydroxy-8-[3,4,5-trihydroxy-6-(hydroxymethyl)oxan-2-yl]-4H-chromen-4-one = 6-{[2-(3,4-dihydroxyphenyl)-5,6-dihydroxy-4-oxo-8-[3,4,5-trihydroxy-6-(hydroxymethyl)oxan-2-yl]-4H-chromen-7-yl]oxy}-3,4,5-trihydroxyoxane-2-carboxylic acid
2-(3,4-dihydroxyphenyl)-5,6,7-trihydroxy-8-[3,4,5-trihydroxy-6-(hydroxymethyl)oxan-2-yl]-4H-chromen-4-one = (2-hydroxy-5-{5,6,7-trihydroxy-4-oxo-8-[3,4,5-trihydroxy-6-(hydroxymethyl)oxan-2-yl]-4H-chromen-2-yl}phenyl)oxidanesulfonic acid
2-(3,4-dihydroxyphenyl)-5,6,7-trihydroxy-8-[3,4,5-trihydroxy-6-(hydroxymethyl)oxan-2-yl]-4H-chromen-4-one = {6-[2-(3,4-dihydroxyphenyl)-5,6,7-trihydroxy-4-oxo-4H-chromen-8-yl]-4,5-dihydroxy-2-(hydroxymethyl)oxan-3-yl}oxidanesulfonic acid
2-(3,4-dihydroxyphenyl)-5,6,7-trihydroxy-8-[3,4,5-trihydroxy-6-(hydroxymethyl)oxan-2-yl]-4H-chromen-4-one = {2-[2-(3,4-dihydroxyphenyl)-5,6,7-trihydroxy-4-oxo-4H-chromen-8-yl]-3,5-dihydroxy-6-(hydroxymethyl)oxan-4-yl}oxidanesulfonic acid
2-(3,4-dihydroxyphenyl)-5,6,7-trihydroxy-8-[3,4,5-trihydroxy-6-(hydroxymethyl)oxan-2-yl]-4H-chromen-4-one = {2-[2-(3,4-dihydroxyphenyl)-5,6,7-trihydroxy-4-oxo-4H-chromen-8-yl]-4,5-dihydroxy-6-(hydroxymethyl)oxan-3-yl}oxidanesulfonic acid
5,7-dihydroxy-8-[3,4,5-trihydroxy-6-(hydroxymethyl)oxan-2-yl]-2-(2,4,5-trihydroxyphenyl)-4H-chromen-4-one = 6-(2-{5,7-dihydroxy-4-oxo-8-[3,4,5-trihydroxy-6-(hydroxymethyl)oxan-2-yl]-4H-chromen-2-yl}-4,5-dihydroxyphenoxy)-3,4,5-trihydroxyoxane-2-carboxylic acid
5,7-dihydroxy-8-[3,4,5-trihydroxy-6-(hydroxymethyl)oxan-2-yl]-2-(2,4,5-trihydroxyphenyl)-4H-chromen-4-one = 6-(4-{5,7-dihydroxy-4-oxo-8-[3,4,5-trihydroxy-6-(hydroxymethyl)oxan-2-yl]-4H-chromen-2-yl}-2,5-dihydroxyphenoxy)-3,4,5-trihydroxyoxane-2-carboxylic acid
5,7-dihydroxy-8-[3,4,5-trihydroxy-6-(hydroxymethyl)oxan-2-yl]-2-(2,4,5-trihydroxyphenyl)-4H-chromen-4-one = 6-(5-{5,7-dihydroxy-4-oxo-8-[3,4,5-trihydroxy-6-(hydroxymethyl)oxan-2-yl]-4H-chromen-2-yl}-2,4-dihydroxyphenoxy)-3,4,5-trihydroxyoxane-2-carboxylic acid
5,7-dihydroxy-8-[3,4,5-trihydroxy-6-(hydroxymethyl)oxan-2-yl]-2-(2,4,5-trihydroxyphenyl)-4H-chromen-4-one = 3,4,5-trihydroxy-6-({7-hydroxy-4-oxo-8-[3,4,5-trihydroxy-6-(hydroxymethyl)oxan-2-yl]-2-(2,4,5-trihydroxyphenyl)-4H-chromen-5-yl}oxy)oxane-2-carboxylic acid
5,7-dihydroxy-8-[3,4,5-trihydroxy-6-(hydroxymethyl)oxan-2-yl]-2-(2,4,5-trihydroxyphenyl)-4H-chromen-4-one = 3,4,5-trihydroxy-6-({5-hydroxy-4-oxo-8-[3,4,5-trihydroxy-6-(hydroxymethyl)oxan-2-yl]-2-(2,4,5-trihydroxyphenyl)-4H-chromen-7-yl}oxy)oxane-2-carboxylic acid
5,7-dihydroxy-8-[3,4,5-trihydroxy-6-(hydroxymethyl)oxan-2-yl]-2-(2,4,5-trihydroxyphenyl)-4H-chromen-4-one = {6-[5,7-dihydroxy-4-oxo-2-(2,4,5-trihydroxyphenyl)-4H-chromen-8-yl]-4,5-dihydroxy-2-(hydroxymethyl)oxan-3-yl}oxidanesulfonic acid
5,7-dihydroxy-8-[3,4,5-trihydroxy-6-(hydroxymethyl)oxan-2-yl]-2-(2,4,5-trihydroxyphenyl)-4H-chromen-4-one = {2-[5,7-dihydroxy-4-oxo-2-(2,4,5-trihydroxyphenyl)-4H-chromen-8-yl]-3,5-dihydroxy-6-(hydroxymethyl)oxan-4-yl}oxidanesulfonic acid
5,7-dihydroxy-8-[3,4,5-trihydroxy-6-(hydroxymethyl)oxan-2-yl]-2-(2,4,5-trihydroxyphenyl)-4H-chromen-4-one = {2-[5,7-dihydroxy-4-oxo-2-(2,4,5-trihydroxyphenyl)-4H-chromen-8-yl]-4,5-dihydroxy-6-(hydroxymethyl)oxan-3-yl}oxidanesulfonic acid
5,7-dihydroxy-2-(3-hydroxyphenyl)-8-[3,4,5-trihydroxy-6-(hydroxymethyl)oxan-2-yl]-4H-chromen-4-one = 6-(3-{5,7-dihydroxy-4-oxo-8-[3,4,5-trihydroxy-6-(hydroxymethyl)oxan-2-yl]-4H-chromen-2-yl}phenoxy)-3,4,5-trihydroxyoxane-2-carboxylic acid
5,7-dihydroxy-2-(3-hydroxyphenyl)-8-[3,4,5-trihydroxy-6-(hydroxymethyl)oxan-2-yl]-4H-chromen-4-one = 3,4,5-trihydroxy-6-{[7-hydroxy-2-(3-hydroxyphenyl)-4-oxo-8-[3,4,5-trihydroxy-6-(hydroxymethyl)oxan-2-yl]-4H-chromen-5-yl]oxy}oxane-2-carboxylic acid
5,7-dihydroxy-2-(3-hydroxyphenyl)-8-[3,4,5-trihydroxy-6-(hydroxymethyl)oxan-2-yl]-4H-chromen-4-one = 3,4,5-trihydroxy-6-{[5-hydroxy-2-(3-hydroxyphenyl)-4-oxo-8-[3,4,5-trihydroxy-6-(hydroxymethyl)oxan-2-yl]-4H-chromen-7-yl]oxy}oxane-2-carboxylic acid
5,6,7-trihydroxy-2-(3-hydroxyphenyl)-8-[3,4,5-trihydroxy-6-(hydroxymethyl)oxan-2-yl]-4H-chromen-4-one = 6-{[5,7-dihydroxy-2-(3-hydroxyphenyl)-4-oxo-8-[3,4,5-trihydroxy-6-(hydroxymethyl)oxan-2-yl]-4H-chromen-6-yl]oxy}-3,4,5-trihydroxyoxane-2-carboxylic acid
5,6,7-trihydroxy-2-(3-hydroxyphenyl)-8-[3,4,5-trihydroxy-6-(hydroxymethyl)oxan-2-yl]-4H-chromen-4-one = 3,4,5-trihydroxy-6-(3-{5,6,7-trihydroxy-4-oxo-8-[3,4,5-trihydroxy-6-(hydroxymethyl)oxan-2-yl]-4H-chromen-2-yl}phenoxy)oxane-2-carboxylic acid
5,6,7-trihydroxy-2-(3-hydroxyphenyl)-8-[3,4,5-trihydroxy-6-(hydroxymethyl)oxan-2-yl]-4H-chromen-4-one = 6-{[6,7-dihydroxy-2-(3-hydroxyphenyl)-4-oxo-8-[3,4,5-trihydroxy-6-(hydroxymethyl)oxan-2-yl]-4H-chromen-5-yl]oxy}-3,4,5-trihydroxyoxane-2-carboxylic acid
5,6,7-trihydroxy-2-(3-hydroxyphenyl)-8-[3,4,5-trihydroxy-6-(hydroxymethyl)oxan-2-yl]-4H-chromen-4-one = 6-{[5,6-dihydroxy-2-(3-hydroxyphenyl)-4-oxo-8-[3,4,5-trihydroxy-6-(hydroxymethyl)oxan-2-yl]-4H-chromen-7-yl]oxy}-3,4,5-trihydroxyoxane-2-carboxylic acid
4-{[3-(hydroxymethyl)-3-methyloxiran-2-yl]methoxy}-7H-furo[3,2-g]chromen-7-one = 2-amino-4-({1-[(carboxymethyl)-C-hydroxycarbonimidoyl]-2-{[3,4-dihydroxy-3-methyl-1-({7-oxo-7H-furo[3,2-g]chromen-4-yl}oxy)butan-2-yl]sulfanyl}ethyl}-C-hydroxycarbonimidoyl)butanoic acid
4-{[3-(hydroxymethyl)-3-methyloxiran-2-yl]methoxy}-7H-furo[3,2-g]chromen-7-one = 2-amino-4-({1-[(carboxymethyl)-C-hydroxycarbonimidoyl]-2-{[1,3-dihydroxy-2-methyl-4-({7-oxo-7H-furo[3,2-g]chromen-4-yl}oxy)butan-2-yl]sulfanyl}ethyl}-C-hydroxycarbonimidoyl)butanoic acid
Castacrenin A = [4-(1,2-dihydroxyethyl)-11,12,13-trihydroxy-8-oxo-10-{6,7,13,14-tetrahydroxy-3,10-dioxo-2,9-dioxatetracyclo[6.6.2.0⁴,¹⁶.0¹¹,¹⁵]hexadeca-1(15),4,6,8(16),11,13-hexaen-5-yl}-3,7-dioxatricyclo[7.4.0.0²,⁶]trideca-1(13),9,11-trien-5-yl]oxidanesulfonic acid
Castacrenin A = [2-hydroxy-1-(5,11,12,13-tetrahydroxy-8-oxo-10-{6,7,13,14-tetrahydroxy-3,10-dioxo-2,9-dioxatetracyclo[6.6.2.0⁴,¹⁶.0¹¹,¹⁵]hexadeca-1(15),4,6,8(16),11,13-hexaen-5-yl}-3,7-dioxatricyclo[7.4.0.0²,⁶]trideca-1(13),9,11-trien-4-yl)ethoxy]sulfonic acid
7-[4-(1,2-dihydroxyethyl)-5,11,12,13-tetrahydroxy-8-oxo-3,7-dioxatricyclo[7.4.0.0²,⁶]trideca-1(13),9,11-trien-10-yl]-3,4,8,9,10-pentahydroxy-6-oxo-6H-benzo[c]chromene-1-carboxylic acid = 2-[({7-[4-(1,2-dihydroxyethyl)-5,11,12,13-tetrahydroxy-8-oxo-3,7-dioxatricyclo[7.4.0.0²,⁶]trideca-1(13),9,11-trien-10-yl]-3,4,8,9,10-pentahydroxy-6-oxo-6H-benzo[c]chromen-1-yl}(hydroxy)methylidene)amino]acetic acid
7-[4-(1,2-dihydroxyethyl)-5,11,12,13-tetrahydroxy-8-oxo-3,7-dioxatricyclo[7.4.0.0²,⁶]trideca-1(13),9,11-trien-10-yl]-3,4,8,9,10-pentahydroxy-6-oxo-6H-benzo[c]chromene-1-carboxylic acid = 6-({1-carboxy-7-[4-(1,2-dihydroxyethyl)-5,11,12,13-tetrahydroxy-8-oxo-3,7-dioxatricyclo[7.4.0.0²,⁶]trideca-1(13),9,11-trien-10-yl]-3,4,8,9-tetrahydroxy-6-oxo-6H-benzo[c]chromen-10-yl}oxy)-3,4,5-trihydroxyoxane-2-carboxylic acid
7-[4-(1,2-dihydroxyethyl)-5,11,12,13-tetrahydroxy-8-oxo-3,7-dioxatricyclo[7.4.0.0²,⁶]trideca-1(13),9,11-trien-10-yl]-3,4,8,9,10-pentahydroxy-6-oxo-6H-benzo[c]chromene-1-carboxylic acid = 6-({1-carboxy-7-[4-(1,2-dihydroxyethyl)-5,11,12,13-tetrahydroxy-8-oxo-3,7-dioxatricyclo[7.4.0.0²,⁶]trideca-1(13),9,11-trien-10-yl]-3,4,9,10-tetrahydroxy-6-oxo-6H-benzo[c]chromen-8-yl}oxy)-3,4,5-trihydroxyoxane-2-carboxylic acid
7-[4-(1,2-dihydroxyethyl)-5,11,12,13-tetrahydroxy-8-oxo-3,7-dioxatricyclo[7.4.0.0²,⁶]trideca-1(13),9,11-trien-10-yl]-3,4,8,9,10-pentahydroxy-6-oxo-6H-benzo[c]chromene-1-carboxylic acid = 6-({1-carboxy-7-[4-(1,2-dihydroxyethyl)-5,11,12,13-tetrahydroxy-8-oxo-3,7-dioxatricyclo[7.4.0.0²,⁶]trideca-1(13),9,11-trien-10-yl]-3,4,8,10-tetrahydroxy-6-oxo-6H-benzo[c]chromen-9-yl}oxy)-3,4,5-trihydroxyoxane-2-carboxylic acid
7-[4-(1,2-dihydroxyethyl)-5,11,12,13-tetrahydroxy-8-oxo-3,7-dioxatricyclo[7.4.0.0²,⁶]trideca-1(13),9,11-trien-10-yl]-3,4,8,9,10-pentahydroxy-6-oxo-6H-benzo[c]chromene-1-carboxylic acid = 6-({1-carboxy-7-[4-(1,2-dihydroxyethyl)-5,11,12,13-tetrahydroxy-8-oxo-3,7-dioxatricyclo[7.4.0.0²,⁶]trideca-1(13),9,11-trien-10-yl]-4,8,9,10-tetrahydroxy-6-oxo-6H-benzo[c]chromen-3-yl}oxy)-3,4,5-trihydroxyoxane-2-carboxylic acid
7-[4-(1,2-dihydroxyethyl)-5,11,12,13-tetrahydroxy-8-oxo-3,7-dioxatricyclo[7.4.0.0²,⁶]trideca-1(13),9,11-trien-10-yl]-3,4,8,9,10-pentahydroxy-6-oxo-6H-benzo[c]chromene-1-carboxylic acid = 6-({1-carboxy-7-[4-(1,2-dihydroxyethyl)-5,11,12,13-tetrahydroxy-8-oxo-3,7-dioxatricyclo[7.4.0.0²,⁶]trideca-1(13),9,11-trien-10-yl]-3,8,9,10-tetrahydroxy-6-oxo-6H-benzo[c]chromen-4-yl}oxy)-3,4,5-trihydroxyoxane-2-carboxylic acid
7-[4-(1,2-dihydroxyethyl)-5,11,12,13-tetrahydroxy-8-oxo-3,7-dioxatricyclo[7.4.0.0²,⁶]trideca-1(13),9,11-trien-10-yl]-3,4,8,9,10-pentahydroxy-6-oxo-6H-benzo[c]chromene-1-carboxylic acid = 6-[(10-{1-carboxy-3,4,8,9,10-pentahydroxy-6-oxo-6H-benzo[c]chromen-7-yl}-4-(1,2-dihydroxyethyl)-5,12,13-trihydroxy-8-oxo-3,7-dioxatricyclo[7.4.0.0²,⁶]trideca-1(9),10,12-trien-11-yl)oxy]-3,4,5-trihydroxyoxane-2-carboxylic acid